Bexkens2024 - Schistosoma mansoni glycolysis (BioModels MODEL2208290002)

Publication: doi:10.1016/j.ijpara.2024.03.005

A kinetic model of S. mansoni glycolysis in which we can vary the allosteric regulation on lactate dehydrogenase (LDH). Because not enough kinetic data are available for all the schistosome enzymes to construct a complete schistosome glycolysis model de novo, we here adjusted the well-established glycolysis model of the eukaryotic microbe Saccharomyces cerevisiae (Teusink et al., 2000; van Eunen et al., 2012; van Heerden et al., 2014). We removed reactions from the yeast model that are not used in schistosomes and added glycogen metabolism, a Krebs cycle, respiration and an allosterically regulated LDH that was parameterized on multiple in vitro kinetic data sets for schistosome LDH. Additional files are published on Zenodo: https://zenodo.org/records/10401097

Compartments: cytosol (size 1); extracellular (size 1)

Species
- CO2: in cytosol; initial 0; fixed
- F26BP: in cytosol; initial 0.014; fixed
- GLCe: in extracellular; initial 0; fixed
- GLYCO: in cytosol; initial 1.2; fixed
- LAC: in cytosol; initial 0; fixed
- Pi: in cytosol; initial 5; fixed
- ATP: in cytosol; initial 1.18
- GLCi: in cytosol; initial 0
- ADP: in cytosol; initial 1.74
- G6P: in cytosol; initial 0.00384
- F6P: in cytosol; initial 0.00118
- F16BP: in cytosol; initial 0.00444
- TRIO: in cytosol; initial 0.0378
- NAD: in cytosol; initial 1.59
- BPG: in cytosol; initial 2.32e-07
- NADH: in cytosol; initial 0.0118
- P3G: in cytosol; initial 0.129
- P2G: in cytosol; initial 0.0229
- PEP: in cytosol; initial 0.149
- PYR: in cytosol; initial 0.868
- AMP: in cytosol; initial 3.37

Reactions
1. vHK: ATP + GLCi <=> ADP + G6P + Pi
   rate = cytosol * vHK_Vm * GLCi / vHK_KmGLCi * ATP / (vHK_KmATP * (1 + G6P / vHK_KiG6P)) / (1 + GLCi / vHK_KmGLCi + ATP / (vHK_KmATP * (1 + G6P / vHK_KiG6P)))
2. vPGI: G6P <=> F6P
   rate = cytosol * vPGI_Vm / vPGI_KmG6P * (G6P - F6P / vPGI_Keq) / (1 + G6P / vPGI_KmG6P + F6P / vPGI_KmF6P)
3. vPFK: ATP + F6P => ADP + F16BP + Pi
   modifiers: AMP (raises the rate), F26BP (raises the rate)
   rate = cytosol * vPFK_Vm * vPFK_gR * F6P / vPFK_KmF6P * ATP / vPFK_KmATP * (1 + F6P / vPFK_KmF6P + ATP / vPFK_KmATP + vPFK_gR * F6P / vPFK_KmF6P * ATP / vPFK_KmATP) / ((1 + F6P / vPFK_KmF6P + ATP / vPFK_KmATP + vPFK_gR * F6P / vPFK_KmF6P * ATP / vPFK_KmATP)^2 + vPFK_L0 * ((1 + vPFK_CiATP * ATP / vPFK_KiATP) / (1 + ATP / vPFK_KiATP))^2 * ((1 + vPFK_CAMP * AMP / vPFK_KmAMP) / (1 + AMP / vPFK_KmAMP))^2 * ((1 + vPFK_CF26BP * F26BP / vPFK_KmF26BP + vPFK_CF16BP * F16BP / vPFK_KmF16BP) / (1 + F26BP / vPFK_KmF26BP + F16BP / vPFK_KmF16BP))^2 * (1 + vPFK_CATP * ATP / vPFK_KmATP)^2)
4. vALD: F16BP <=> 2 TRIO
   rate = cytosol * vALD_Vm / vALD_KmF16BP * (F16BP - KeqTPI / (1 + KeqTPI) * TRIO / (1 + KeqTPI) * TRIO / vALD_Keq) / (1 + F16BP / vALD_KmF16BP + KeqTPI / (1 + KeqTPI) * TRIO / vALD_KmGAP + 1 / (1 + KeqTPI) * TRIO / vALD_KmDHAP + KeqTPI / (1 + KeqTPI) * TRIO * 1 / (1 + KeqTPI) * TRIO / (vALD_KmGAP * vALD_KmDHAP) + F16BP * KeqTPI / (1 + KeqTPI) * TRIO / (vALD_KmGAPi * vALD_KmF16BP))
5. vGAPDH: TRIO + NAD + Pi <=> BPG + NADH
   rate = cytosol * vGAPDH_Vm * TRIO * KeqTPI / (1 + KeqTPI) * NAD * pi * (1 - BPG * NADH / (vGAPDH_Keq * TRIO * KeqTPI / (1 + KeqTPI) * NAD)) / (vGAPDH_KmGAP * vGAPDH_KmNAD * (BPG / vGAPDH_KmBPG + TRIO * KeqTPI / (1 + KeqTPI) / vGAPDH_KmGAP + 1) * (NADH / vGAPDH_KmNADH + NAD / vGAPDH_KmNAD + 1) * (pi + 1))
6. vPGK: ADP + BPG + Pi <=> ATP + P3G
   rate = cytosol * vPGK_Vm * (vPGK_Keq * BPG * ADP / (vPGK_KmBPG * vPGK_KmATP) - P3G * ATP / (vPGK_KmP3G * vPGK_KmATP)) / ((1 + BPG / vPGK_KmBPG + P3G / vPGK_KmP3G) * (1 + ATP / vPGK_KmATP + ADP / vPGK_KmADP))
7. vPGM: P3G <=> P2G
   rate = cytosol * vPGM_Vm / vPGM_KmP3G * (P3G - P2G / vPGM_Keq) / (1 + P3G / vPGM_KmP3G + P2G / vPGM_KmP2G)
8. vENO: P2G <=> PEP
   rate = cytosol * vENO_Vm / vENO_KmP2G * (P2G - PEP / vENO_Keq) / (1 + P2G / vENO_KmP2G + PEP / vENO_KmPEP)
9. vPYK: ADP + PEP + Pi <=> ATP + PYR
   modifier: F16BP (raises the rate)
   rate = cytosol * vPYK_Vm * PEP / vPYK_KmPEP * (1 + PEP / vPYK_KmPEP)^(vPYK_n - 1) / (vPYK_L0 * ((1 + ATP / vPYK_KmATP) / (1 + F16BP / vPYK_KmF16BP))^vPYK_n + (1 + PEP / vPYK_KmPEP)^vPYK_n) * ADP / (ADP + vPYK_KmADP)
10. vGLT: GLCe <=> GLCi
   rate = vGLT_Vm / vGLT_KmGLC * (GLCe - GLCi / vGLT_Keq) / (1 + GLCe / vGLT_KmGLC + GLCi / vGLT_KmGLC + 0.91 * GLCe * GLCi / (vGLT_KmGLC * vGLT_KmGLC))
11. vGS: G6P + ATP => GLYCO + ADP + Pi
   rate = cytosol * vGS_k * G6P * ATP
12. vGP: GLYCO => G6P
   rate = cytosol * vGP_k * GLYCO
13. vLDH: PYR + NADH <=> NAD + LAC
   modifiers: ATP (lowers the rate), F16BP (raises the rate)
   rate = cytosol * vLDH_Vm * NADH / vLDH_KiNADH * PYR * (1 + vLDH_beta * ATP * vLDH_KA + vLDH_gamma * ATP^2 * vLDH_KA^2 + vLDH_delta * ATP * F16BP * vLDH_KA * vLDH_KF + vLDH_epsilon * F16BP * vLDH_KF + vLDH_zeta * F16BP^2 * vLDH_KF^2) / (1 + ATP * vLDH_KA + F16BP * vLDH_KF)^2 / vLDH_KOmPYR / (1 + NADH / vLDH_KiNADH + NADH * PYR * (1 + vLDH_beta * ATP * vLDH_KA + vLDH_gamma * ATP^2 * vLDH_KA^2 + vLDH_delta * ATP * F16BP * vLDH_KA * vLDH_KF + vLDH_epsilon * F16BP * vLDH_KF + vLDH_zeta * F16BP^2 * vLDH_KF^2) / (1 + ATP * vLDH_KA + F16BP * vLDH_KF)^2 / (vLDH_KiNADH * vLDH_KOmPYR) + PYR * (1 + vLDH_beta * ATP * vLDH_KA + vLDH_gamma * ATP^2 * vLDH_KA^2 + vLDH_delta * ATP * F16BP * vLDH_KA * vLDH_KF + vLDH_epsilon * F16BP * vLDH_KF + vLDH_zeta * F16BP^2 * vLDH_KF^2) / (1 + ATP * vLDH_KA + F16BP * vLDH_KF)^2 * vLDH_KmNADH / (vLDH_KiNADH * vLDH_KOmPYR))
14. vTCA: PYR + 4 NAD => 4 NADH + 3 CO2
   rate = cytosol * vTCA_Vm * PYR / vTCA_KmPYR * NAD / vTCA_KmNAD / (1 + PYR / vTCA_KmPYR + NAD / vTCA_KmNAD)
15. vRES: NADH + 3 ADP + 3 Pi => 3 ATP + NAD
   rate = cytosol * vRES_k * NADH * ADP
16. vCW: ATP => ADP + Pi
   rate = cytosol * vCW_k * ATP
17. vAK: 2 ADP <=> ATP + AMP
   rate = cytosol * (vAK_k1 * ADP * ADP - vAK_k2 * ATP * AMP)

Parameters
vHK_Vm = 0.086; vHK_KmGLCi = 0.128; vHK_KmATP = 0.927; vHK_KiG6P = 0.15; vPGI_Vm = 2.24; vPGI_KmG6P = 1.4; vPGI_Keq = 0.538; vPGI_KmF6P = 0.1; vPFK_Vm = 0.42; vPFK_gR = 5.12; vPFK_KmF6P = 0.4; vPFK_KmATP = 0.3
vPFK_L0 = 0.66; vPFK_CiATP = 100; vPFK_KiATP = 0.65; vPFK_CAMP = 0.0845; vPFK_KmAMP = 0.0995; vPFK_CF26BP = 0.0174; vPFK_KmF26BP = 0.000682; vPFK_CF16BP = 0.397; vPFK_KmF16BP = 0.111; vPFK_CATP = 3; vALD_Vm = 0.225; vALD_KmF16BP = 0.3
KeqTPI = 0.045; vALD_Keq = 0.069; vALD_KmGAP = 2; vALD_KmDHAP = 2.4; vALD_KmGAPi = 10; vGAPDH_Vm = 0.845; vGAPDH_Keq = 0.044; vGAPDH_KmGAP = 0.15; vGAPDH_KmNAD = 0.45; vGAPDH_KmBPG = 0.1; vGAPDH_KmNADH = 0.02; vPGK_Vm = 0.185
vPGK_Keq = 3200; vPGK_KmBPG = 0.003; vPGK_KmATP = 0.3; vPGK_KmP3G = 0.53; vPGK_KmADP = 0.2; vPGM_Vm = 1.04; vPGM_KmP3G = 1.2; vPGM_Keq = 0.19; vPGM_KmP2G = 0.08; vENO_Vm = 0.616; vENO_KmP2G = 0.04; vENO_Keq = 6.7
vENO_KmPEP = 0.5; vPYK_Vm = 2.02; vPYK_KmPEP = 0.0207171; vPYK_n = 3.50912; vPYK_L0 = 60000; vPYK_KmATP = 1.40707; vPYK_KmF16BP = 0.176541; vPYK_KmADP = 0.28; vGLT_Vm = 2.11931; vGLT_KmGLC = 2; vGLT_Keq = 1; vGS_k = 0.00051696
vGP_k = 0.00162083; vLDH_Vm = 1.24; vLDH_KiNADH = 0.430032; vLDH_beta = 0; vLDH_KA = 2.8799; vLDH_gamma = 0; vLDH_delta = 0; vLDH_KF = 1.007e-06; vLDH_epsilon = 1.02121e+06; vLDH_zeta = 2.14614e+11; vLDH_KOmPYR = 0.934103; vLDH_KmNADH = 0.0313658
vTCA_Vm = 1.71728; vTCA_KmPYR = 32.2716; vTCA_KmNAD = 32.8439; vRES_k = 2.73448; vCW_k = 0.022054; vAK_k1 = 2.76122; vAK_k2 = 2.10473